A compound

[Properties]
- Formula: C16H18N2O
- Exact mass: 254.1419
- Mol weight: 254.33

[Reactions]
- Chanoclavine-I + NAD+ <=> this compound + NADH + H+ (R10128, EC 1.1.1.332)
- Dihydrochanoclavine-I aldehyde + NADP+ <=> this compound + NADPH + H+ (R12090, EC 1.3.1.100)
- this compound + H+ <=> 6,8-Dimethyl-6,7,8,9-tetradehydroergoline + H2O (R12094)

[Pathways]
- Indole alkaloid biosynthesis (map00901)
- Metabolic pathways (map01100)
- Biosynthesis of secondary metabolites (map01110)

[Modules]
- Chanoclavine aldehyde biosynthesis, tryptophan => this compound (M00963)
- Fumigaclavine biosynthesis, chanoclavine-I aldehyde => fumigaclavine C (M00964)

The compound described above: Chanoclavine-I aldehyde
KEGG compound C20379

[Cross-references]
- PubChem: 163312117
